A KEGG ortholog group

## Reactions catalysed
  cis-1,2-Dihydrobenzene-1,2-diol + NAD+ <=> Catechol + NADH + H+ (R00812)
  Toluene-cis-dihydrodiol + NAD+ <=> 2,3-Dihydroxytoluene + NADH + H+ (R04088)
  Styrene-cis-2,3-dihydrodiol + NAD+ <=> 3-Vinylcatechol + NADH + H+ (R05354)
  3,6-Dichloro-cis-1,2-dihydroxycyclohexa-3,5-diene + NAD+ <=> 3,6-Dichlorocatechol + NADH + H+ (R05397)
  3,4,6-Trichloro-cis-1,2-dihydroxycyclohexa-3,5-diene + NAD+ <=> 3,4,6-Trichlorocatechol + NADH + H+ (R06832)
  3-Chloro-cis-1,2-dihydroxycyclohexa-3,5-diene + NAD+ <=> 3-Chlorocatechol + NADH + H+ (R06857)
  1,2-Dihydrophthalic acid + NAD+ <=> Phthalate + NADH + H+ (R07703)

## Pathways
  Chlorocyclohexane and chlorobenzene degradation (map00361)
  Benzoate degradation (map00362)
  Toluene degradation (map00623)
  Polycyclic aromatic hydrocarbon degradation (map00624)
  Styrene degradation (map00643)
  Metabolic pathways (map01100)
  Microbial metabolism in diverse environments (map01120)
  Degradation of aromatic compounds (map01220)

## Modules
  Benzene/toluene degradation, benzene => catechol / toluene => 3-methylcatechol (M00547)

## Functional classification
  Enzymes > 1. Oxidoreductases > 1.3  Acting on the CH-CH group of donors > 1.3.1  With NAD+ or NADP+ as acceptor > 1.3.1.19  cis-1,2-dihydrobenzene-1,2-diol dehydrogenase
  Enzymes > 1. Oxidoreductases > 1.3  Acting on the CH-CH group of donors > 1.3.1  With NAD+ or NADP+ as acceptor > 1.3.1.119  chlorobenzene dihydrodiol dehydrogenase
  Dioxygenases [br01602.html] > Dioxygenases in aromatic ring cleavage

Name of this ortholog: cis-1,2-dihydrobenzene-1,2-diol/chlorobenzene dihydrodiol dehydrogenase
KEGG ortholog K16269
Symbol: todD, tcbB
EC: 1.3.1.19, 1.3.1.119

## Cross-references
  COG: COG1028
  GO: 0018504 0018501

## References
  Zylstra GJ and Gibson DT. Toluene degradation by Pseudomonas putida F1. Nucleotide sequence of the todC1C2BADE genes and their expression in Escherichia coli. J Biol Chem 264:14940-6 (1989) PMID:2670929
  Werlen C et al. The broad substrate chlorobenzene dioxygenase and cis-chlorobenzene dihydrodiol dehydrogenase of Pseudomonas sp. strain P51 are linked evolutionarily to the enzymes for benzene and toluene degradation. J Biol Chem 271:4009-16 (1996) PMID:8626733
